RHEA:66988: 4-methylpentanoate + ATP + CoA = 4-methylpentanoyl-CoA + AMP + diphosphate

Left side:
- 4-methylpentanoate [isocaproate]: CHEBI:74904; formula C6H11O2, charge -1; SMILES CC(C)CCC(=O)[O-]
- ATP [ATP(4−)]: CHEBI:30616; formula C10H12N5O13P3, charge -4; SMILES Nc1ncnc2c1ncn2[C@@H]1O[C@H](COP(=O)([O-])OP(=O)([O-])OP(=O)([O-])[O-])[C@@H](O)[C@H]1O
- CoA [coenzyme A(4−)]: CHEBI:57287; formula C21H32N7O16P3S, charge -4; SMILES CC(C)(COP(=O)([O-])OP(=O)([O-])OC[C@H]1O[C@@H](n2cnc3c(N)ncnc32)[C@H](O)[C@@H]1OP(=O)([O-])[O-])[C@@H](O)C(=O)NCCC(=O)NCCS
Right side:
- 4-methylpentanoyl-CoA [4-methylpentanoyl-CoA(4−)]: CHEBI:131445; formula C27H42N7O17P3S, charge -4; SMILES CC(C)CCC(=O)SCCNC(=O)CCNC(=O)[C@H](O)C(C)(C)COP(=O)([O-])OP(=O)([O-])OC[C@H]1O[C@@H](n2cnc3c(N)ncnc32)[C@H](O)[C@@H]1OP(=O)([O-])[O-]
- AMP [adenosine 5'-monophosphate(2−)]: CHEBI:456215; formula C10H12N5O7P, charge -2; SMILES Nc1ncnc2c1ncn2[C@@H]1O[C@H](COP(=O)([O-])[O-])[C@@H](O)[C@H]1O
- diphosphate [diphosphate(3−)]: CHEBI:33019; formula HO7P2, charge -3; SMILES O=P([O-])([O-])OP(=O)([O-])O
Reaction SMILES (left to right): CC(C)CCC(=O)[O-].NC1=NC=NC2=C1N=CN2[C@@H]1O[C@H](COP(=O)([O-])OP(=O)([O-])OP(=O)([O-])[O-])[C@@H](O)[C@H]1O.CC(C)(COP(=O)([O-])OP(=O)([O-])OC[C@H]1O[C@@H](N2C=NC3=C2N=CN=C3N)[C@H](O)[C@@H]1OP(=O)([O-])[O-])[C@@H](O)C(=O)NCCC(=O)NCCS>>CC(C)CCC(=O)SCCNC(=O)CCNC(=O)[C@H](O)C(C)(C)COP(=O)([O-])OP(=O)([O-])OC[C@H]1O[C@@H](N2C=NC3=C2N=CN=C3N)[C@H](O)[C@@H]1OP(=O)([O-])[O-].NC1=NC=NC2=C1N=CN2[C@@H]1O[C@H](COP(=O)([O-])[O-])[C@@H](O)[C@H]1O.O=P([O-])([O-])OP(=O)([O-])O
Status: approved, chemically balanced.
Gene Ontology function: GO:0031955 short-chain fatty acid-CoA ligase activity
Specific form of: a short-chain fatty acid + ATP + CoA = a short-chain fatty acyl-CoA + AMP + diphosphate (RHEA:52860)

Enzymes curated in Swiss-Prot (4 proteins, 2 organisms):
- Arabidopsis thaliana (Mouse-ear cress): AAE1, Butanoate--CoA ligase AAE1 (F4HUK6; physiological direction left-to-right; experimental; PMID:23300257); AAE2, Isovalerate--CoA ligase AAE2 (Q9SEY5; physiological direction left-to-right; experimental; PMID:23300257)
- Humulus lupulus (European hop): CCL2, Isovalerate--CoA ligase CCL2 (M4IRL4; physiological direction left-to-right; experimental; PMID:23300257); CCL3, Acetate--CoA ligase CCL3 (M4IS88; physiological direction left-to-right; experimental; PMID:23300257)

Literature: PMID:23300257
